Relations of Homo sapiens KCNRG in Comparative Toxicogenomics Database, through Pathway Commons
This database curates links between chemicals and genes. Its gene-to-gene pairs are inferred by rule, often only because both genes are linked to the same chemical, so the cited papers may not show a direct effect.

KCNRG is affected by 17beta-hydroxy-5alpha-androstan-3-one [PMID 29581250]; CGP 52608 [PMID 28238834]; butanal [PMID 26079696]; thimerosal [PMID 27188386].
KCNRG is in a complex with RORA.